A KEGG ortholog group

## Reactions catalysed
  Starch + Orthophosphate <=> Amylose + D-Glucose 1-phosphate (R02111)
  Amylose + n D-Glucose <=> n Maltose (R05196)

## Pathways
  Starch and sucrose metabolism (map00500)
  Metabolic pathways (map01100)
  Biosynthesis of secondary metabolites (map01110)

## Modules
  Glycogen degradation, glycogen => glucose-6P (M00855)

## Functional classification
  Enzymes > 2. Transferases > 2.4  Glycosyltransferases > 2.4.1  Hexosyltransferases > 2.4.1.25  this ortholog

Name of this ortholog: 4-alpha-glucanotransferase
KEGG ortholog K00705
Symbol: malQ
EC: 2.4.1.25

## Genes in model organisms
  Arabidopsis thaliana (thale cress): DPE2, DPE1
  Escherichia coli K-12 MG1655: malQ
  Oryza sativa japonica (Japanese rice): D-enzyme
  Mycobacterium tuberculosis H37Rv: malQ
  Pseudomonas aeruginosa PAO1: PA2163
  Synechocystis sp. PCC 6803: malQ

## Cross-references
  COG: COG1640
  GO: 0004134
  CAZy: GH77

## References
  Takaha T et al. Disproportionating enzyme (4-alpha-glucanotransferase; EC 2.4.1.25) of potato. Purification, molecular cloning, and potential role in starch metabolism. J Biol Chem 268:1391-6 (1993) PMID:7678257
  Lloyd JR et al. Repression of a novel isoform of disproportionating enzyme (stDPE2) in potato leads to inhibition of starch degradation in leaves but not tubers stored at low temperature. Plant Physiol 134:1347-54 (2004) doi:10.1104/pp.103.038026
